MNXR195084: SARS coronavirus main proteinase

Reaction: SGLRKE-Edans + Dabcyl-KNSTLQ = Dabcyl-KNSTLQSGLRKE-Edans + H2O
Not balanced or not checked.
Compounds:
- SGLRKE-Edans (MNXM1137398; sabiorkM:31974)
- Dabcyl-KNSTLQ (MNXM1137399; sabiorkM:31975)
- Dabcyl-KNSTLQSGLRKE-Edans (MNXM1137400; sabiorkM:31976)
- H2O (WATER; mnx:WATER), H2O, charge 0, SMILES [H]O[H]
EC numbers: 3.4.22.69 (SARS coronavirus main proteinase)

The same reaction in each source database:
- SABIO-RK 15686: H2O + Dabcyl-KNSTLQSGLRKE-Edans = SGLRKE-Edans + Dabcyl-KNSTLQ
